MNXR206068: reaction in the MetaNetX namespace

Reaction: L-methionyl-L-alanine (MNXM61647) [side 1] = L-methionyl-L-alanine (MNXM61647) [side 2]
Mass and charge balanced. Transport between compartments.
Compounds:
- L-methionyl-L-alanine (MNXM61647; chebi:74394), C8H16N2O3S, charge 0, SMILES CSCC[C@H]([NH3+])C(=O)N[C@@H](C)C(=O)[O-]

The same reaction in each source database:
- VMH METALAtex: L-methionyl-L-alanine [extracellular] => L-methionyl-L-alanine [periplasm]
